An enzyme

The enzyme described above: Transferred to 4.6.1.19
EC 3.1.27.1
Class: Hydrolases > Acting on ester bonds > Endoribonucleases producing 3'-phosphomonoesters

Comment:
- Transferred entry: ribonuclease T2. Now EC 4.6.1.19, ribonuclease T2, since the primary reaction is that of a lyase

History:
- EC 3.1.27.1 created 1972 as EC 3.1.4.23, transferred 1978 to EC 3.1.27.1, modified 1981, deleted 2018
